Isoquinolines
Homo sapiens, Comparative Toxicogenomics Database, MeSH D007546

Isoquinolines affects the localization of protein:
- DRD1 (PMID 15985612)

Interactions in context:
- Isoquinolines binds to and results in increased activity of DRD1 protein (PMID 15985612)
- SCH 23390 inhibits the reaction [Isoquinolines affects the localization of DRD1 protein] (PMID 15985612)
- SCH 23390 inhibits the reaction [Isoquinolines results in increased activity of DRD1 protein] (PMID 15985612)
- Isoquinolines analog binds to and results in decreased activity of HPGDS protein (PMID 22546671)
- Water affects the reaction [Isoquinolines analog binds to and results in decreased activity of HPGDS protein] (PMID 22546671)
- Isoquinolines analog binds to and results in decreased activity of NR3C1 protein (PMID 17822897)
